MNXR135424: R05488

Reaction: FADH2 + (S)-styrene oxide + NADP(+) + H2O = FAD + styrene + O2 + NADPH
Not balanced or not checked.
EC numbers: 1.14.13.-

The same reaction in each source database:
- ModelSEED rxn06921 (R05488): NADPH + O2 + FAD + 3 H+ + Styrene = H2O + NADP + FADH2 + Styrene oxide
- ModelSEED rxn31473 (R_R05488_c): NADPH + O2 + FAD + 3 H+ + Styrene = H2O + NADP + FADH2 + Styrene oxide
